RHEA:35443: anthocyanidin 3-O-glucoside 2'''-O-xylosyltransferase

Enzyme classification: EC 2.4.2.51, anthocyanidin 3-O-glucoside 2'''-O-xylosyltransferase
Equation: an anthocyanidin 3-O-beta-D-glucoside + UDP-alpha-D-xylose = an anthocyanidin 3-O-beta-D-sambubioside + UDP + 2 H(+)
Left side:
- an anthocyanidin 3-O-beta-D-glucoside [anthocyanidin 3-O-β-D-glucoside]: CHEBI:16307; formula C21H19O10R2, charge 1; SMILES *c1cc(-c2[o+]c3cc(O)cc(O)c3cc2O[C@@H]2O[C@H](CO)[C@@H](O)[C@H](O)[C@H]2O)cc([1*])c1O
- UDP-alpha-D-xylose [UDP-α-D-xylose(2−)]: CHEBI:57632; formula C14H20N2O16P2, charge -2; SMILES O=c1ccn([C@@H]2O[C@H](COP(=O)([O-])OP(=O)([O-])O[C@H]3OC[C@@H](O)[C@H](O)[C@H]3O)[C@@H](O)[C@H]2O)c(=O)[nH]1
Right side:
- an anthocyanidin 3-O-beta-D-sambubioside [anthocyanidin 3-O-β-D-sambubioside betaine]: CHEBI:77945; formula C26H26O14R2, charge 0; SMILES *c1cc(-c2[o+]c3cc(O)cc([O-])c3cc2O[C@@H]2O[C@H](CO)[C@@H](O)[C@H](O)[C@H]2O[C@@H]2OC[C@@H](O)[C@H](O)[C@H]2O)cc(*)c1O
- UDP [UDP(3−)]: CHEBI:58223; formula C9H11N2O12P2, charge -3; SMILES O=c1ccn([C@@H]2O[C@H](COP(=O)([O-])OP(=O)([O-])[O-])[C@@H](O)[C@H]2O)c(=O)[nH]1
- 2 x H(+) [hydron]: CHEBI:15378; formula H, charge 1; SMILES [H+]
Reaction SMILES (left to right): *C1=C(O)C([1*])=CC(C2=[O+]/C3=CC(O)=CC(O)=C3/C=C\2O[C@@H]2O[C@H](CO)[C@@H](O)[C@H](O)[C@H]2O)=C1.O=C1C=CN([C@@H]2O[C@H](COP(=O)([O-])OP(=O)([O-])O[C@H]3OC[C@@H](O)[C@H](O)[C@H]3O)[C@@H](O)[C@H]2O)C(=O)N1>>*C1=CC(C2=[O+]/C3=CC(O)=CC([O-])=C3/C=C\2O[C@@H]2O[C@H](CO)[C@@H](O)[C@H](O)[C@H]2O[C@@H]2OC[C@@H](O)[C@H](O)[C@H]2O)=CC(*)=C1O.O=C1C=CN([C@@H]2O[C@H](COP(=O)([O-])OP(=O)([O-])[O-])[C@@H](O)[C@H]2O)C(=O)N1.[H+].[H+]
Status: approved, chemically balanced.
Gene Ontology function: GO:0102580 cyanidin 3-O-glucoside 2-O''-xylosyltransferase activity
Cross-references: MetaCyc RXN-13975; KEGG R10256

Enzymes curated in Swiss-Prot (1 proteins, 1 organisms):
- Arabidopsis thaliana (Mouse-ear cress): A3G2XYLT, Anthocyanidin 3-O-glucoside 2'''-O-xylosyltransferase (Q9LVW3; experimental; PMID:21899608)

Literature: PMID:21899608
